3,3'-diindolylmethane
Mus musculus, Comparative Toxicogenomics Database, MeSH C016392

3,3'-diindolylmethane analog results in decreased expression of mRNA:
- Bcl2, Mdm2, Myb, Myc (PMID 26593444)

3,3'-diindolylmethane results in increased activity of protein:
- Casp3 (PMID 21820497)

Interactions in context:
- 3,3'-diindolylmethane inhibits the reaction [Lipopolysaccharides results in increased expression of ADGRE1 mRNA] (PMID 24162184)
- 3,3'-diindolylmethane binds to and results in decreased activity of AHR protein (PMID 20435555)
- 3,3'-diindolylmethane inhibits the reaction [Tetrachlorodibenzodioxin results in increased activity of AHR protein] (PMID 20435555)
- 3,3'-diindolylmethane inhibits the reaction [Lipopolysaccharides results in increased expression of AIF1 protein] (PMID 24162184)
- 3,3'-diindolylmethane inhibits the reaction [Doxorubicin results in increased activity of ALPL protein] (PMID 38327044)
- 3,3'-diindolylmethane inhibits the reaction [Doxorubicin results in increased activity of CASP3 protein] (PMID 38327044)
- 3,3'-diindolylmethane inhibits the reaction [Doxorubicin results in increased cleavage of CASP3 protein] (PMID 38327044)
- 3,3'-diindolylmethane inhibits the reaction [Doxorubicin results in increased cleavage of CASP9 protein] (PMID 38327044)
- 3,3'-diindolylmethane inhibits the reaction [enterotoxin B, staphylococcal results in increased expression of CD69 protein] (PMID 24200994)
- 3,3'-diindolylmethane inhibits the reaction [Doxorubicin results in increased activity of CKM protein] (PMID 38327044)
- 3,3'-diindolylmethane inhibits the reaction [Doxorubicin results in increased activity of GOT1 protein] (PMID 38327044)
- 3,3'-diindolylmethane inhibits the reaction [Doxorubicin results in increased activity of GPT protein] (PMID 38327044)
- 3,3'-diindolylmethane inhibits the reaction [enterotoxin B, staphylococcal results in increased expression of HDAC1 mRNA] (PMID 24200994)
- 3,3'-diindolylmethane promotes the reaction [enterotoxin B, staphylococcal results in decreased expression of HDAC10 mRNA] (PMID 24200994)
- 3,3'-diindolylmethane inhibits the reaction [enterotoxin B, staphylococcal results in increased expression of HDAC2 mRNA] (PMID 24200994)
- 3,3'-diindolylmethane promotes the reaction [enterotoxin B, staphylococcal results in decreased expression of HDAC5 mRNA] (PMID 24200994)
- 3,3'-diindolylmethane inhibits the reaction [enterotoxin B, staphylococcal results in increased expression of HDAC8 mRNA] (PMID 24200994)
- 3,3'-diindolylmethane inhibits the reaction [Doxorubicin results in decreased expression of HMOX1 protein] (PMID 38327044)
- 3,3'-diindolylmethane inhibits the reaction [enterotoxin B, staphylococcal results in increased secretion of IFNG protein] (PMID 24200994)
- 3,3'-diindolylmethane inhibits the reaction [enterotoxin B, staphylococcal results in increased secretion of IL2 protein] (PMID 24200994)
- 3,3'-diindolylmethane inhibits the reaction [Doxorubicin results in increased expression of IL6 mRNA] (PMID 38327044)
- 3,3'-diindolylmethane inhibits the reaction [Doxorubicin results in increased expression of IL6 protein] (PMID 38327044)
- 3,3'-diindolylmethane inhibits the reaction [enterotoxin B, staphylococcal results in increased secretion of IL6 protein] (PMID 24200994)
- 3,3'-diindolylmethane inhibits the reaction [Doxorubicin results in increased activity of LDHA protein] (PMID 38327044)
- 3,3'-diindolylmethane inhibits the reaction [Lipopolysaccharides results in increased expression of NOS2 mRNA] (PMID 24162184)
- 3,3'-diindolylmethane inhibits the reaction [Lipopolysaccharides results in increased expression of PTGS2 mRNA] (PMID 24162184)
- 3,3'-diindolylmethane inhibits the reaction [Doxorubicin results in increased activity of RELA protein] (PMID 38327044)
- 3,3'-diindolylmethane inhibits the reaction [Doxorubicin results in increased expression of TNF mRNA] (PMID 38327044)
- 3,3'-diindolylmethane inhibits the reaction [Doxorubicin results in increased expression of TNF protein] (PMID 38327044)
- 3,3'-diindolylmethane inhibits the reaction [enterotoxin B, staphylococcal results in increased secretion of TNF protein] (PMID 24200994)

Effects on cell and tissue processes:
- 3,3'-diindolylmethane analog results in decreased angiogenesis, in Aorta (PMID 25794856)
- 3,3'-diindolylmethane analog results in decreased cell population proliferation, in Colon, Cells, Cultured (PMID 26593444)
- 3,3'-diindolylmethane inhibits the reaction [Doxorubicin results in decreased glutathione-disulfide reductase (NADPH) activity], in Heart (PMID 38327044)
- 3,3'-diindolylmethane inhibits the reaction [Lipopolysaccharides results in increased microglial cell activation], in Microglia, Cell Line (PMID 24162184)
- 3,3'-diindolylmethane inhibits the reaction [Lipopolysaccharides results in increased microglial cell activation], in Dentate Gyrus, Microglia (PMID 24162184)
- 3,3'-diindolylmethane inhibits the reaction [Doxorubicin results in increased negative regulation of catalase activity], in Heart (PMID 38327044)
- 3,3'-diindolylmethane inhibits the reaction [Doxorubicin results in increased negative regulation of glutathione peroxidase activity], in Heart (PMID 38327044)
- 3,3'-diindolylmethane analog results in increased negative regulation of mitotic cell cycle, in Colon, Cells, Cultured (PMID 26593444)
- 3,3'-diindolylmethane results in increased negative regulation of NIK/NF-kappaB signaling, in Microglia, Cell Line (PMID 24162184)
- 3,3'-diindolylmethane inhibits the reaction [Doxorubicin results in increased negative regulation of superoxide dismutase activity], in Heart (PMID 38327044)
- 3,3'-diindolylmethane inhibits the reaction [Doxorubicin results in increased positive regulation of apoptotic process], in Heart (PMID 38327044)
- 3,3'-diindolylmethane inhibits the reaction [Doxorubicin results in increased positive regulation of inflammatory response], in Heart, Myocardium (PMID 38327044)
- 3,3'-diindolylmethane inhibits the reaction [enterotoxin B, staphylococcal affects positive regulation of interleukin-2 production], in Spleen, T-Lymphocytes, Cells, Cultured (PMID 24200994)
- 3,3'-diindolylmethane inhibits the reaction [enterotoxin B, staphylococcal affects positive regulation of interleukin-6 production], in Spleen, T-Lymphocytes, Cells, Cultured (PMID 24200994)
- 3,3'-diindolylmethane inhibits the reaction [Doxorubicin results in increased positive regulation of lipid catabolic process], in Heart (PMID 38327044)
- 3,3'-diindolylmethane inhibits the reaction [Lipopolysaccharides results in increased positive regulation of NIK/NF-kappaB signaling], in Microglia, Cell Line (PMID 24162184)
- 3,3'-diindolylmethane inhibits the reaction [Doxorubicin results in increased positive regulation of nitric oxide biosynthetic process], in Heart (PMID 38327044)
- 3,3'-diindolylmethane inhibits the reaction [enterotoxin B, staphylococcal affects positive regulation of T cell activation], in Spleen, T-Lymphocytes, Cells, Cultured (PMID 24200994)
- 3,3'-diindolylmethane inhibits the reaction [enterotoxin B, staphylococcal affects positive regulation of T cell cytokine production], in Spleen, T-Lymphocytes, Cells, Cultured (PMID 24200994)
- 3,3'-diindolylmethane inhibits the reaction [enterotoxin B, staphylococcal affects positive regulation of T cell proliferation], in Lymph Nodes, T-Lymphocytes (PMID 24200994)
- 3,3'-diindolylmethane inhibits the reaction [enterotoxin B, staphylococcal affects positive regulation of tumor necrosis factor production], in Spleen, T-Lymphocytes, Cells, Cultured (PMID 24200994)
- 3,3'-diindolylmethane inhibits the reaction [enterotoxin B, staphylococcal affects positive regulation of type II interferon production], in Spleen, T-Lymphocytes, Cells, Cultured (PMID 24200994)
